Candidate Homo sapiens genes, from OCR of the figure and alias matching: C5, CXCR4, TLR2, TLR1, RAC1, GSK3B

Caption: In macrophages, P. gingivalis is recognized by the CD14/TLR2/TLR1 receptor complex ). This interaction activates inside-out signaling, propagated by Rac1, PI3K, and cytohesin-1 (Cyt-1), which induces the high-affinity conformation of CR3 ,). CR3 then binds and internalizes P. gingivalis; this is a relatively safe portal of entry since CR3 is not linked to vigorous microbicidal mechanisms. The CR3-P. gingivalis interaction also leads to induction of ERK1/2 signaling. This in turn downregulates IL-12 p35 and p40 mRNA expression ), possibly through suppression of a critical transcription factor (the interferon regulatory factors 1; IRF-1), required for IL-12 expression ). This suppressive effect is specific for IL-12 and does not affect induction of other proinflammatory cytokines (e.g., IL-1β, IL-6, and TNF-α). Inhibition of bioactive IL-12 by this mechanism results in impaired immune clearance of P. gingivalis in vivo ). Moreover, P. gingivalis uses its gingipains to attack C5 and release biologically active C5a ,). Upon C5aR binding, C5a stimulates Gαi-dependent intracellular Ca2+signaling which synergistically enhances the otherwise weak cAMP responses induced by TLR2/TLR1 activation alone. Maximal cAMP induction is achieved by the participation of another G protein-coupled receptor, the CXCR4, which interacts directly by P. gingivalis and coassociates with both TLR2 and C5aR in lipid rafts ,). The ensuing activation of the cAMP-dependent protein kinase A (PKA) pathway inactivates glycogen synthase kinase-3β (GSK3β) and impairs the inducible nitrogen synthase (iNOS)-dependent killing of the pathogen in macrophages in vitro and in vivo ).
Paper: Immune evasion strategies of Porphyromonas gingivalis. George Hajishengallis. J Oral Biosci. ;53(3):233-240. PMC3231999, F1
Pathway figure: Immune evasion strategies of Porphyromonas gingivalis
